AIFM2: pathway-derived functional interactions
Reactome functional interaction network. Organism: Homo sapiens.

- AIFM2 is acted on by [expression control] E2F1, TP53.